# ybgE

Organism: Bacillus subtilis 168
Source: DBTBS 4.1

Genes
Genes Synonyms Direction Genome position Function COG ID
ybgE
+ 259016..260086 COG0115EH

Operon evidence: Northern blotting (1.2 kb transcript)
Reference: Mader U, et al. (2004)

Promoters

Binding factor Regulation Location Absolute position Binding seq.(cis-element) Experimental evidence
CodY Negative ND ND ND Molle V, et al. (2003): CH RG GS
Mader U, et al. (2004): NB

Terminator

Terminator sequence Absolute position Position from stop codon Free energy [kcal/mol] Downstream of
AAAAAGAACCTGCCCGGAGGCAGGTTCTTTTTATTTTGAATG
     >>>>>>>>>    <<<<<<<<<
260098..260119
12..33
-17.4
ybgE
